ACSS2 (Homo sapiens): relations recorded in Comparative Toxicogenomics Database
This database curates links between chemicals and genes. Its gene-to-gene pairs are inferred by rule, often only because both genes are linked to the same chemical, so the cited papers may not show a direct effect.

ACSS2 has its expression controlled by INS [PMID 28628672].
ACSS2 is affected by (-)-epigallocatechin 3-gallate [PMID 32512070]; 2,2',4,4'-Tetrabromodiphenyl ether [PMID 31675489]; 2,3,7,8-tetrachlorodibenzodioxine [PMID 19770486, 20106945, 21215274, 21724226]; 2,4-dibromophenyl 2,4,6-tribromophenyl ether [PMID 31675489]; 3-isobutyl-1-methyl-7H-xanthine [PMID 28628672]; Arsenic Trioxide [PMID 27829220]; Bisphenol B [PMID 34186270]; CGP 52608 [PMID 28238834]; Copper [PMID 24690739]; FR900359 [PMID 37730182]; Glucose [PMID 36156098]; O-methyleugenol [PMID 32234424]; Yessotoxin [PMID 30679557]; acrolein [PMID 32699268]; acrylamide [PMID 32763439]; aflatoxin B1 [PMID 20106945, 21641981, 22100608, 27153756]; all-trans-retinoic acid [PMID 33167477]; alpha phellandrene [PMID 25075043]; alpha-pinene [PMID 32699268]; aristolochic acid A [PMID 33212167]; avobenzone [PMID 31016361]; benzo[a]pyrene [PMID 22178795, 22228805, 26238291, 27901495, 32234424]; bis(2-ethylhexyl) phthalate [PMID 31163220]; bisphenol A [PMID 21786754, 30903817, 31601247, 32145629, 34186270]; bisphenol F [PMID 34186270].
ACSS2 is affected by caffeine [PMID 35688186]; cisplatin [PMID 27392435, 27594783, 30871063]; copper(II) chloride [PMID 24650576, 34921933]; copper(II) sulfate [PMID 19549813]; coumarin [PMID 35688186]; cyclosporin A [PMID 20106945, 21865292, 23830897, 27989131]; dexamethasone [PMID 25047013, 28628672]; dimethylarsinous acid [PMID 23487506]; dioxygen [PMID 24236059, 26087400]; disulfiram [PMID 24690739]; doxorubicin [PMID 29803840]; ethanol [PMID 29432896]; fenofibrate [PMID 25572481]; fluoxetine [PMID 37386098]; glycidyl methacrylate [PMID 36641056]; indometacin [PMID 28628672]; isobutanol [PMID 29432896]; ivermectin [PMID 32959892]; methotrexate [PMID 17400583]; methylparaben [PMID 31745603]; nickel atom [PMID 24768652, 25583101]; nickel sulfate [PMID 22714537]; ozone [PMID 32699268, 35430440]; paracetamol [PMID 29067470]; perfluorononanoic acid [PMID 32588087].
ACSS2 is affected by perfluorooctane-1-sulfonic acid [PMID 32588087, 36864359]; perfluorooctanoic acid [PMID 32588087]; potassium dichromate [PMID 23718831]; rotenone [PMID 29955902, 32937126]; silicon dioxide [PMID 25895662]; sodium acetate trihydrate [PMID 36156098]; sodium arsenite [PMID 34032870, 37682722]; sunitinib [PMID 31533062]; temozolomide [PMID 31758290]; torkinib [PMID 30679557]; troglitazone [PMID 25572481]; urethane [PMID 28818685]; valproic acid [PMID 17292431, 25064622, 25979313, 29154799]; volatile organic compound [PMID 32699268]; zoledronic acid [PMID 24714768].
ACSS2 is in a complex with RORA.